Organism: Mus musculus
Source: PhosphoSitePlus regulatory sites

Modified sites with a known effect (1):
- Y1430 phosphorylation: GVEGTPGyQAPEIRP | domain Pkinase | function: enzymatic activity, induced | PMID 20697350

Protein: Lrrk1 (leucine-rich repeat kinase 1)
Protein type: EC 2.7.11.1; KINASE; Kinase, protein; Protein kinase, Ser/Thr (non-receptor); Protein kinase, TKL
UniProt: Q3UHC2
